CMP-3-deoxy-D-manno-octulosonate biosynthesis in Rhodospirillum centenum (strain ATCC 51521 / SW)

Class: Nucleotide-sugar biosynthesis

Sub-pathway: CMP-3-deoxy-D-manno-octulosonate from 3-deoxy-D-manno-octulosonate and CTP
Step 1 of 1: 3-deoxy-manno-octulosonate cytidylyltransferase, gene kdsB (RC1_3405), UniProt B6IWU1, EC 2.7.7.38
  3-deoxy-alpha-D-manno-oct-2-ulosonate + CTP = CMP-3-deoxy-beta-D-manno-octulosonate + diphosphate [RHEA:23448]
  Location: Cytoplasm
  Evidence for the pathway: by sequence model
